EBI3: pathway-derived functional interactions
Reactome functional interaction network. Organism: Homo sapiens.

EBI3 acts on [activation, same complex, shared input] STAT4.
EBI3 acts on [activation] STAT2, STAT5A.
EBI3 acts on and is acted on by [activation, expression control, same complex, shared input] STAT1, STAT3.
EBI3 is acted on by [expression control] BCL3, ETS1, FOSL1, NFKB1, POU2F2, RELA, SPI1, TAF1.
EBI3 is functionally linked, without direction, to [same complex, same reaction, shared input] IL12A, IL12RB2, JAK2, TYK2.
EBI3 is functionally linked, without direction, to [same complex, shared input] CANX, IL6ST, JAK1.
EBI3 is functionally linked, without direction, to [same reaction] IL12B, IL12RB1.
EBI3 is inhibited by (-) [inhibition, same complex, shared input] IL27, IL27RA.